A drug

[Properties]
Formula: C49H54F2N8O6
Exact mass: 888.4134
Mol weight: 889.00

[Efficacy]
Antiviral, NS5A inhibitor

[Targets]
HCV NS5A

[Pathways of the targets]
Viral genome structure (ko03230)
Viral replication (ko03240)
Hepatitis C (ko05160)

[Class]
Antiviral
DG03198  Anti-HCV agent
DG01999  HCV NS5A inhibitor

The drug described above: Ledipasvir (USAN/INN)
KEGG drug D10442

[Classification]
Drug groups > Antiviral > DG03198  Anti-HCV agent > DG01999  HCV NS5A inhibitor > DG01818  Ledipasvir
Antimicrobials > Antivirals > Genome replication inhibitor > HCV NS5A/NS5B inhibitor

[Comment]
Treatment of chronic hepatitis C infection
Chemical structure group: DG01818
Product (mixture): D10578<JP/US>

[Cross-references]
CAS: 1256388-51-8
PubChem: 172232535
ChEBI: 85089
